HMGCR (3-hydroxy-3-methylglutaryl-CoA reductase)
Homo sapiens, PhosphoSitePlus regulatory sites

Protein type: EC 1.1.1.34; Endoplasmic reticulum; Membrane protein, integral; Membrane protein, multi-pass; Motility/polarity/chemotaxis; Oxidoreductase; Secondary Metabolites Metabolism - terpenoid backbone biosynthesis
UniProt: P04035

Modified sites with a known effect (2):
- K89 ubiquitylation: NLRQLGSkYILGIAG | domain Sterol-sensing | function: protein degradation; ubiquitination | note: mutationsdid not reduce sterol-induced degradation of HMGCR,  Ubiad1 (WT) or Ubiad1 (G184R) did not increase the amount of mutant HMGCR (K89R, K248R) | PMID 31323021
- K248 ubiquitylation: VLEEEENkPNPVTQR | function: protein degradation; ubiquitination | note: mutationsdid not reduce sterol-induced degradation of HMGCR,  Ubiad1 (WT) or Ubiad1 (G184R) did not increase the amount of mutant HMGCR (K89R, K248R) | PMID 20458442; 31323021
